Text mining of the figure suggests these Homo sapiens genes: CYP3A4, UGT1A4, TAM, CYP2D6, CYP2C9

Caption: Simplified biotransformation scheme of tamoxifen in man. Tamoxifen is mainly N-demethylated to NDM-TAM and subsequently 4-hydroxylated to endoxifen. A minor pathway proceeds via 4-hydroxylation to 4OH-TAM followed by N-demethylation to endoxifen. The polymorphic CYP2D6 is involved in crucial steps of the endoxifen formation. Abbreviations used in diagram: cytochrome P450 (CYP), sulfonyltransferase (SULT), uridine-5′-diphosphoglucuronyltransferase (UGT), tamoxifen (TAM), N-desmethyltamoxifen (NDM), 4-hydroxytamoxifen (4OH), endoxifen (END).
Paper: Concomitant use of tamoxifen and endoxifen in postmenopausal early breast cancer: prediction of plasma levels by physiologically-based pharmacokinetic modeling. Kristin Dickschen, et al. Springerplus. 2014;3:285. PMC4058004, F1
Pathway figure: Simplified biotransformation scheme of tamoxifen in man. Tamoxifen is mainly N-demethylated to NDM-TAM and subsequently 4-hydroxylated to endoxifen
